# 3-[(4R)-4-hydroxycyclohexa-1,5-dien-1-yl]-2-oxopropanoate isomerase
EC 5.3.3.19
Class: Isomerases > Intramolecular oxidoreductases > Transposing C=C bonds
Systematic name: 3-[(4R)-4-hydroxycyclohexa-1,5-dien-1-yl]-2-oxopropanoate isomerase
Also called: BacB

## Reaction
* 3-[(4R)-4-hydroxycyclohexa-1,5-dien-1-yl]-2-oxopropanoate = 3-[(1E,4R)-4-hydroxycyclohex-2-en-1-ylidene]-2-oxopropanoate

## Reactions in KEGG
* 3-[(4R)-4-Hydroxycyclohexa-1,5-dien-1-yl]-2-oxopropanoate <=> 3-[(1E,4R)-4-Hydroxycyclohex-2-en-1-ylidene]-2-oxopropanoate (R11065)

## Substrates
* 3-[(4R)-4-hydroxycyclohexa-1,5-dien-1-yl]-2-oxopropanoate

## Products
* 3-[(1E,4R)-4-hydroxycyclohex-2-en-1-ylidene]-2-oxopropanoate

## Pathways
* Biosynthesis of various antibiotics (map00998)
* Metabolic pathways (map01100)
* Biosynthesis of secondary metabolites (map01110)

## Comment
* The enzyme, characterized from the bacterium Bacillus subtilis, is involved in the biosynthesis of the nonribosomally synthesized dipeptide antibiotic bacilysin, composed of L-alanine and L-anticapsin. The enzyme can interconvert the (E) isomer formed in the reaction into the (Z) isomer [2], although this isomerization is not part of the pathway leading to bacilysin [3].

## Orthologs
* 3-[(4R)-4-hydroxycyclohexa-1,5-dien-1-yl]-2-oxopropanoate isomerase (bacB, K19547)

## History
* EC 5.3.3.19 created 2015

## References
* Mahlstedt SA and Walsh CT. Investigation of anticapsin biosynthesis reveals a four-enzyme pathway to tetrahydrotyrosine in Bacillus subtilis. Biochemistry 49:912-23 (2010) PMID:20052993
* Parker JB and Walsh CT. Olefin isomerization regiochemistries during tandem action of BacA and BacB on prephenate in bacilysin biosynthesis. Biochemistry 51:3241-51 (2012) PMID:22483065
* Parker JB and Walsh CT. Action and timing of BacC and BacD in the late stages of biosynthesis of the dipeptide antibiotic bacilysin. Biochemistry 52:889-901 (2013) PMID:23317005
